Alcohol (USP)
KEGG drug D00068
Also called: Anhydrous ethanol (JP18); Dehydrated alcohol; Dehydrated ethanol; Ethyl alcohol

Properties
* Formula: C2H6O
* Exact mass: 46.0419
* Mol weight: 46.07

Efficacy
* Antineoplastic, Disinfectant (topical), Pharmaceutic aid (solvent)

Classification
* Anatomical Therapeutic Chemical (ATC) classification > D DERMATOLOGICALS > D08 ANTISEPTICS AND DISINFECTANTS > D08A ANTISEPTICS AND DISINFECTANTS > D08AX Other antiseptics and disinfectants > D08AX08 Ethanol
* Anatomical Therapeutic Chemical (ATC) classification > V VARIOUS > V03 ALL OTHER THERAPEUTIC PRODUCTS > V03A ALL OTHER THERAPEUTIC PRODUCTS > V03AB Antidotes > V03AB16 Ethanol
* Anatomical Therapeutic Chemical (ATC) classification > V VARIOUS > V03 ALL OTHER THERAPEUTIC PRODUCTS > V03A ALL OTHER THERAPEUTIC PRODUCTS > V03AZ Nerve depressants > V03AZ01 Ethanol
* Therapeutic category of drugs in Japan > 2  Agents affecting individual organs > 26  Epidermides > 261  Antimicrobial agents > 2615  Alcohols
* Therapeutic category of drugs in Japan > 4  Agents affecting cellular function > 42  Antineoplastics > 429  Miscellaneous > 4291  Other Antitumors
* Classification of Japanese OTC drugs > Agents for integumentary system > 54 Disinfectants (incl. special bandages)
* Risk category of Japanese OTC drugs > Second-class OTC drugs > Inorganic and organic chemicals > Ethanol
* Risk category of Japanese OTC drugs > Third-class OTC drugs > Inorganic and organic chemicals > Ethanol
* Drugs listed in the Japanese Pharmacopoeia > Chemicals

Comment
* Same as: C00469
* Therapeutic category: 2615 4291
* ATC code: D08AX08 V03AB16 V03AZ01
* Chemical structure group: DG00430
* Product (DG00430): D00068<JP/US> D04855<JP> D06542<JP>
* Product (mixture): D04470<JP> D04723<JP> D10301<JP>

Cross-references
* CAS: 64-17-5
* PubChem: 7847136
* PDB-CCD: EOH[PDBj]
* LigandBox: D00068
* NIKKAJI: J1.930E
